Curated chemical-gene interactions, Comparative Toxicogenomics Database
Organism: Gallus gallus

Interactions in context:
- the compound binds to and results in decreased activity of THRA protein alternative form (PMID 12538616)
- the compound inhibits the reaction [Triiodothyronine binds to THRA protein alternative form] (PMID 12538616)
- the compound metabolite binds to and results in decreased activity of THRA protein alternative form (PMID 12538616)
- the compound metabolite inhibits the reaction [Triiodothyronine binds to THRA protein alternative form] (PMID 12538616)

Compound: Dronedarone (MeSH D000077764)
